Pathway: lipopolysaccharide biosynthesis
Organism: Yersinia pseudotuberculosis serotype O:3 (strain YPIII)

Class: Bacterial outer membrane biogenesis

Member: Bifunctional polymyxin resistance protein ArnA, gene arnA (YPK_1833), UniProt B1JJ30, EC 2.1.2.13, 1.1.1.305
  UDP-alpha-D-glucuronate + NAD(+) = UDP-beta-L-threo-pentopyranos-4-ulose + CO2 + NADH [RHEA:24702]
  UDP-4-amino-4-deoxy-beta-L-arabinose + (6R)-10-formyltetrahydrofolate = UDP-4-deoxy-4-formamido-beta-L-arabinose + (6S)-5,6,7,8-tetrahydrofolate + H(+) [RHEA:24706]
  Function: Bifunctional enzyme that catalyzes the oxidative decarboxylation of UDP-glucuronic acid (UDP-GlcUA) to UDP-4-keto-arabinose (UDP-Ara4O) and the addition of a formyl group to UDP-4-amino-4-deoxy-L-arabinose (UDP-L-Ara4N) to form UDP-L-4-formamido-arabinose (UDP-L-Ara4FN). The modified arabinose is attached to lipid A and is required for resistance to polymyxin and cationic antimicrobial peptides.
  Evidence for the pathway: by sequence model
Member: UDP-4-amino-4-deoxy-L-arabinose--oxoglutarate aminotransferase, gene arnB (YPK_1831), UniProt B1JJ28, EC 2.6.1.87
  UDP-4-amino-4-deoxy-beta-L-arabinose + 2-oxoglutarate = UDP-beta-L-threo-pentopyranos-4-ulose + L-glutamate [RHEA:24710]
  Cofactors: pyridoxal 5'-phosphate
  Evidence for the pathway: by sequence model
Member: Undecaprenyl-phosphate 4-deoxy-4-formamido-L-arabinose transferase, gene arnC (YPK_1832), UniProt B1JJ29, EC 2.4.2.53
  UDP-4-deoxy-4-formamido-beta-L-arabinose + di-trans,octa-cis-undecaprenyl phosphate = 4-deoxy-4-formamido-alpha-L-arabinopyranosyl di-trans,octa-cis-undecaprenyl phosphate + UDP [RHEA:27722]
  Location: Cell inner membrane; Multi-pass membrane protein
  Function: Catalyzes the transfer of 4-deoxy-4-formamido-L-arabinose from UDP to undecaprenyl phosphate. The modified arabinose is attached to lipid A and is required for resistance to polymyxin and cationic antimicrobial peptides.
  Evidence for the pathway: by sequence model
Member: Probable 4-deoxy-4-formamido-L-arabinose-phosphoundecaprenol deformylase ArnD, gene arnD (YPK_1834), UniProt B1JJ31, EC 3.5.1.n3
  4-deoxy-4-formamido-alpha-L-arabinopyranosyl di-trans,octa-cis-undecaprenyl phosphate + H2O = 4-amino-4-deoxy-alpha-L-arabinopyranosyl di-trans,octa-cis-undecaprenyl phosphate + formate [RHEA:27734]
  Evidence for the pathway: by sequence model
Member: Probable 4-amino-4-deoxy-L-arabinose-phosphoundecaprenol flippase subunit ArnE, gene arnE (YPK_1836), UniProt B1JJ33
  Location: Cell inner membrane; Multi-pass membrane protein
  Function: Translocates 4-amino-4-deoxy-L-arabinose-phosphoundecaprenol (alpha-L-Ara4N-phosphoundecaprenol) from the cytoplasmic to the periplasmic side of the inner membrane.
  Evidence for the pathway: by sequence model
Member: Probable 4-amino-4-deoxy-L-arabinose-phosphoundecaprenol flippase subunit ArnF, gene arnF (YPK_1837), UniProt B1JJ34
  Location: Cell inner membrane; Multi-pass membrane protein
  Function: Translocates 4-amino-4-deoxy-L-arabinose-phosphoundecaprenol (alpha-L-Ara4N-phosphoundecaprenol) from the cytoplasmic to the periplasmic side of the inner membrane.
  Evidence for the pathway: by sequence model
Member: 2-dehydro-3-deoxyphosphooctonate aldolase, gene kdsA (YPK_2175), UniProt B1JM81, EC 2.5.1.55
  D-arabinose 5-phosphate + phosphoenolpyruvate + H2O = 3-deoxy-alpha-D-manno-2-octulosonate-8-phosphate + phosphate [RHEA:14053]
  Location: Cytoplasm
  Evidence for the pathway: by sequence model
Member: 3-deoxy-manno-octulosonate cytidylyltransferase, gene kdsB (YPK_2660), UniProt B1JQT6, EC 2.7.7.38
  3-deoxy-alpha-D-manno-oct-2-ulosonate + CTP = CMP-3-deoxy-beta-D-manno-octulosonate + diphosphate [RHEA:23448]
  Location: Cytoplasm
  Evidence for the pathway: by sequence model
